Pathway figure: Hypothesized model of relationship between DNA damage and Double strand DNA repair pathway gene polymorphism
Paper: Polymorphic Variation in Double Strand Break Repair Gene in Indian Population: A Comparative Approach with Worldwide Ethnic Group Variations. Raju Kumar Mandal, et al. Indian J Clin Biochem. 2018 Apr;33(2):184-189. PMC5891457, F1
Possible Homo sapiens genes, matched automatically to the figure's text: XRCC3, PRKDC, MMUT

Caption: Hypothesized model of relationship between DNA damage and Double strand DNA repair pathway gene polymorphism. a After damaging the DNA Wild type (WT) XRCC3 and XRCC7 gene done optimum DNA repair and inhibit cancer risk. b Mutant (Mut) XRCC3 and XRCC7 would results in reduced DNA repair capacity and increased cancer risk
